III4Fuc,III3Rha-Gb3-Cer
KEGG glycan G06500
Also called: (Gal)2 (Glc)1 (LFuc)1 (LRha)1 (Cer)1

Properties:
- Mass: 778.7 (Cer)
- Composition: (Gal)2 (Glc)1 (LFuc)1 (LRha)1 (Cer)1

Cross-references:
- CCSD
- GlyTouCan: G44626AA
- JCGGDB: JCGG-STR001492
